Organism: Psychromonas ingrahamii (strain DSM 17664 / CCUG 51855 / 37)

Sub-pathway: 7,8-dihydroneopterin triphosphate from GTP
Step 1 of 1: GTP cyclohydrolase FolE2, gene folE2 (Ping_0923), UniProt A1STF0, EC 3.5.4.16
  GTP + H2O = 7,8-dihydroneopterin 3'-triphosphate + formate + H(+) [RHEA:17473]
  Evidence for the pathway: by sequence model

Pathway: 7,8-dihydroneopterin triphosphate biosynthesis (cofactor biosynthesis) in Psychromonas ingrahamii (strain DSM 17664 / CCUG 51855 / 37).
